# ATP synthase subunit a (atpB, PA5560)

Organism: Pseudomonas aeruginosa PAO1
Location: Cell inner membrane; Multi-pass membrane protein
General function: Involved in hydrogen ion transmembrane transporter activity
Specific function: Key component of the proton channel; it plays a direct role in the translocation of protons across the membrane